Regulated operon: rocABC
Species: Bacillus subtilis 168
Database: DBTBS 4.1

Genes; Synonyms; Direction; Genome position; function, COG ID and conserved groups, where given
rocA; ipa-76d; -; 3878966..3880513; COG1012C; x0155-BAC-1 x0155-STA
rocB; ipa-77d; -; 3877192..3878892; COG4187E; x0240-BAC
rocC; ipa-78d; -; 3875780..3877192; COG0833E; x0901-BAC-1
Operon evidence: Genome analysis
Reference: Calogero S, et al. (1994)
Comments:
Binding factor
Regulation; Location; Absolute position; Binding seq.(cis-element); Experimental evidence
AhrC; Positive; -18:+1; 3880550..3880568; CTTGCATTTTTATTCATAT
Klingel U, et al. (1995): GS FT
RocR; Positive; -217:-194; 3880707..3880730; CCTCCGCAAAATAATTTTGCATTT
Ali NO, et al. (2003): FT DP Calogero S, et al. (1994): DB
RocR; Positive; -173:-145; 3880658..3880686; AAAACGCAAAATAAATTTGCGTTCAAGAT
Ali NO, et al. (2003): FT DP Calogero S, et al. (1994): DB
SigL; Promoter; -35:+5; 3880546..3880585; AAGAAAATGGCATGATTCTTGCATTTTTATTCATATGCGA
Calogero S, et al. (1994): PE
Terminator sequence; Absolute position; Position from stop codon; Free energy [kcal/mol]
Downstream of
AAAAAGCTCTCCGGGAGGCCGGAGAGCTTTTTTTACGTGTTA >>>>>>>>> <<<<<<<<<
rocC
